# hsa-miR-6084

Organism: Mus musculus
Source: miRTarBase
Content: experimentally tested microRNA to target interactions; genes are those of the organism named

Weak evidence from HITS-CLIP聽, PMID 24038734 (1):
Vav3
